Pathway: UMP biosynthesis via salvage pathway
Organism: Burkholderia pseudomallei (strain 1106a)

Class: Pyrimidine metabolism

Sub-pathway: UMP from uracil
Step 1 of 1: Uracil phosphoribosyltransferase, gene upp (BURPS1106A_1242), UniProt A3NT50, EC 2.4.2.9
  UMP + diphosphate = 5-phospho-alpha-D-ribose 1-diphosphate + uracil [RHEA:13017]
  Cofactors: Mg(2+)
  Regulation: Allosterically activated by GTP.
  Evidence for the pathway: by sequence model
